Bubble chart of enrichment of differentially expressed proteins (DEPs) in KEGG pathways between BMD-nor and BMD-low
Coordinated Bone–Muscle Axis Association in South China Carp (Cyprinus carpio rubrofuscus) with Low Bone Mineral Density: An Integrated Analysis of Muscle Texture, Nutrition, Ultrastructure, and Proteomics. Kangdi Zhao, et al. Foods. 2026 Jun;15(11). PMC13256536, F7

Bubble chart of enrichment of differentially expressed proteins (DEPs) in KEGG pathways between BMD-nor and BMD-low. (A): Cytoskeleton in muscle cells; (B): ubiquitin-mediated proteolysis; (C): calcium signaling pathway; (D): regulation of actin cytoskeleton. Red arrow (↑) indicates up-regulated proteins; red arrow (↓) indicates down-regulated proteins

Automatic matches of the figure's words to Homo sapiens gene names (unchecked): DCN, VCAN, DSC2, SPN, VCL, DMD, FLNC, VIM, DES, MYOT, TCAP, TTN, NRAP, CKM, TNNC2, TPM4, PLEC, EMD
